Reaction: 4,6-CH3(COO-)C-D-Man-beta-(1->4)-D-GlcA-beta-(1->2)-D-Man-alpha-(1->3)-D-Glc-beta-(1->4)-D-Glc-alpha-1-diphospho-ditrans,octacis-undecaprenol (MNXM1370518) + phosphate (MNXM9) = D-Man-beta-(1->4)-GlcA-beta-(1->2)-D-Man-alpha-(1->3)-D-Glc-beta-(1->4)-D-Glc-alpha-1-diphospho-ditrans,octacis-undecaprenol (MNXM1371553) + H(+) (MNXM1) + phosphoenolpyruvate (MNXM73)
Mass and charge balanced.

The same reaction in each source database:
- KEGG: Phosphoenolpyruvate + D-Man-beta-(1->4)-GlcA-beta-(1->2)-D-Man-alpha-(1->3)-D-Glc-beta-(1->4)-D-Glc-alpha-1-diphospho-ditrans,octacis-undecaprenol <=> 4,6-CH3(COO-)C-D-Man-beta-(1->4)-D-GlcA-beta-(1->2)-D-Man-alpha-(1->3)-D-Glc-beta-(1->4)-D-Glc-alpha-1-diphospho-ditrans,octacis-undecaprenol + Orthophosphate

Names: phosphoenolpyruvate:D-Man-beta-(1->4)-GlcA-beta-(1->2)-D-Man-alpha-(1->3)-D-Glc-beta-(1->4)-D-Glc-alpha-1-diphospho-ditrans,octacis-undecaprenol 4,6-O-(1-carboxyethan-1,1-diyl)transferase; xanthan pyruvate transferase
EC numbers: 2.5.1.95 (xanthan pyruvate transferase)
Source identifiers: KEGG R09760
MetaNetX MNXR196276
